ADRM1: innate immunity interactions
Curated in InnateDB. Organism: Homo sapiens.

APP physically associates with ADRM1 (physical association). protein array, PMID 21832049